A compound

Properties
* Formula: C16H16NO6P
* Exact mass: 349.0715
* Mol weight: 349.2751

The compound described above: m-Carboxyphenyl phenylacetamidomethylphosphonate
KEGG compound C04684

Cross-references
* PubChem: 7265
* ChEBI: 10586
* NIKKAJI: J394.253H
